Organism: Sulfurovum sp. (strain NBC37-1)

Sub-pathway: biotin from 7,8-diaminononanoate
Step 1 of 2: ATP-dependent dethiobiotin synthetase BioD, gene bioD (SUN_2067), UniProt A6QBZ9, EC 6.3.3.3
  (7R,8S)-7,8-diammoniononanoate + CO2 + ATP = (4R,5S)-dethiobiotin + ADP + phosphate + 3 H(+) [RHEA:15805]
  Cofactors: Mg(2+)
  Location: Cytoplasm
  Evidence for the pathway: by sequence model
Step 2 of 2: Biotin synthase, gene bioB (SUN_0087), UniProt A6Q6D8, EC 2.8.1.6
  (4R,5S)-dethiobiotin + (sulfur carrier)-SH + 2 reduced [2Fe-2S]-[ferredoxin] + 2 S-adenosyl-L-methionine = (sulfur carrier)-H + biotin + 2 5'-deoxyadenosine + 2 L-methionine + 2 oxidized [2Fe-2S]-[ferredoxin] [RHEA:22060]
  Cofactors: [4Fe-4S] cluster, [2Fe-2S] cluster
  Evidence for the pathway: by sequence model

Pathway: biotin biosynthesis (cofactor biosynthesis) in Sulfurovum sp. (strain NBC37-1).
